Pathway figure: Resistance to targeted therapies
Paper: Resistance is futile: overcoming resistance to targeted therapies in lung adenocarcinoma. Dana S. Neel, et al. NPJ Precis Oncol. 2017;1:3. PMC5687582, Fig. 1
Automatic matches of the figure's words to Homo sapiens gene names (unchecked): HRAS, NRAS, BRAF, MAP2K2, MAP2K1, KRAS, RAF1, ARAF, MAPK1, MAPK3, NFKB1

Caption: Mechanisms of resistance to targeted therapies. a. Example of a drug-sensitive tumor. Downstream signaling is decreased upon addition of a targeted inhibitor. b–e. Examples of mechanisms promoting drug-resistant tumors. b. On-target mutations block the ability of the drug to bind to and inhibit the target oncoprotein, allowing continued signaling to promote tumor survival. c. Upregulation of a distinct receptor tyrosine kinase sustains signaling through a critical signaling pathway despite continued inhibition of the primary oncoprotein with the targeted drug. d. Mutational activation of a protein involved in a critical downstream signaling pathway reactivates the pathway below the level of inhibitor blockade. e. Activation of pro-survival signaling networks can prevent inhibitor-mediated apoptosis
